Reaction catalysed:
- (2R)-3-phosphoglycerate + ATP = (2R)-3-phospho-glyceroyl phosphate + ADP
Rhea reactions: (2R)-3-phosphoglycerate + ATP = (2R)-3-phospho-glyceroyl phosphate + ADP (RHEA:14801)
Cofactors recorded on its proteins: Mg(2+) (81)
Pathways recorded on its proteins:
- Carbohydrate degradation; glycolysis; pyruvate from D-glyceraldehyde 3-phosphate (712)
- Carbohydrate biosynthesis; Calvin cycle (11)
- Carbohydrate degradation; glycolysis; D-glyceraldehyde 3-phosphate from glycerone phosphate (1)

Swiss-Prot proteins (725 in 704 organisms):
- Acaryochloris marina (strain MBIC 11017): pgk (B0CD95)
- Acholeplasma laidlawii (strain PG-8A): pgk (A9NHH8)
- Acidithiobacillus ferrooxidans (strain ATCC 23270 / DSM 14882 / CIP 104768 / NCIMB 8455) (Ferrobacillus ferrooxidans (strain ATCC 23270)): pgk (B7JBC8)
- Acidithiobacillus ferrooxidans (strain ATCC 53993 / BNL-5-31) (Leptospirillum ferrooxidans (ATCC 53993)): pgk (B5ERJ0)
- Acidobacterium capsulatum (strain ATCC 51196 / DSM 11244 / BCRC 80197 / JCM 7670 / NBRC 15755 / NCIMB 13165 / 161): pgk (C1F1M9)
- Acidovorax ebreus (strain TPSY) (Diaphorobacter sp. (strain TPSY)): pgk (B9MI90)
- Acidovorax sp. (strain JS42): pgk (A1WD35)
- Acinetobacter baumannii (strain AB0057): pgk (B7I501)
- Acinetobacter baumannii (strain AB307-0294): pgk (B7H3N8)
- Acinetobacter baumannii (strain ACICU): pgk (B2HZB6)
- Acinetobacter baumannii (strain ATCC 17978 / DSM 105126 / CIP 53.77 / LMG 1025 / NCDC KC755 / 5377): pgk (A3M4X6)
- Acinetobacter baumannii (strain AYE): pgk (B0VD03)
- Acinetobacter baumannii (strain SDF): pgk (B0VMX3)
- Acinetobacter baylyi (strain ATCC 33305 / BD413 / ADP1): pgk (Q6FB08)
- Actinobacillus pleuropneumoniae serotype 3 (strain JL03): pgk (B0BQI3)
- Actinobacillus pleuropneumoniae serotype 5b (strain L20): pgk (A3N1Q1)
- Actinobacillus pleuropneumoniae serotype 7 (strain AP76): pgk (B3H222)
- Actinobacillus succinogenes (strain ATCC 55618 / DSM 22257 / CCUG 43843 / 130Z): pgk (A6VLR3)
- Aeromonas hydrophila subsp. hydrophila (strain ATCC 7966 / DSM 30187 / BCRC 13018 / CCUG 14551 / JCM 1027 / KCTC 2358 / NCIMB 9240 / NCTC 8049): pgk (A0KGD3)
- Aeromonas salmonicida (strain A449): pgk (A4SRF1)
- Aeropyrum pernix (strain ATCC 700893 / DSM 11879 / JCM 9820 / NBRC 100138 / K1): pgk (Q9YFS7)
- Agaricus bisporus (White button mushroom): pgkA (O94123)
- Agrobacterium fabrum (strain C58 / ATCC 33970) (Agrobacterium tumefaciens (strain C58)): pgk (Q8U9I9)
- Akkermansia muciniphila (strain ATCC BAA-835 / DSM 22959 / JCM 33894 / BCRC 81048 / CCUG 64013 / CIP 107961 / Muc): pgk (B2UKW8)
- Albidiferax ferrireducens (strain ATCC BAA-621 / DSM 15236 / T118) (Rhodoferax ferrireducens): pgk (Q21S63)
- Alcanivorax borkumensis (strain ATCC 700651 / DSM 11573 / NCIMB 13689 / SK2): pgk (Q0VL87)
- Aliarcobacter butzleri (strain RM4018) (Arcobacter butzleri): pgk (A8EWM4)
- Aliivibrio fischeri (strain ATCC 700601 / ES114) (Vibrio fischeri): pgk (Q5E7Q9)
- Aliivibrio fischeri (strain MJ11) (Vibrio fischeri): pgk (B5F9T5)
- Aliivibrio salmonicida (strain LFI1238) (Vibrio salmonicida (strain LFI1238)): pgk (B6EMW2)
- Alkalilimnicola ehrlichii (strain ATCC BAA-1101 / DSM 17681 / MLHE-1): pgk (Q0A4Q5)
- Anaeromyxobacter dehalogenans (strain 2CP-C): pgk (Q2II25)
- Anaeromyxobacter dehalogenans (strain ATCC BAA-258 / DSM 21875 / 2CP-1): pgk (B8JBD5)
- Anaeromyxobacter sp. (strain Fw109-5): pgk (A7HCN7)
- Anaeromyxobacter sp. (strain K): pgk (B4UEJ2)
- Anoxybacillus flavithermus (strain DSM 21510 / WK1): pgk (B7GL27)
- Aplysia californica (California sea hare): PGK (O61471)
- Aquifex aeolicus (strain VF5): pgk (O66519)
- Arabidopsis thaliana (Mouse-ear cress): PGK1 (Q9LD57), At1g56190 (P50318), PGK3 (Q9SAJ4)
- Archaeoglobus fulgidus (strain ATCC 49558 / DSM 4304 / JCM 9628 / NBRC 100126 / VC-16): pgk (O29119)
- Aromatoleum aromaticum (strain DSM 19018 / LMG 30748 / EbN1) (Azoarcus sp. (strain EbN1)): pgk (Q5P7K8)
- Arthrobacter sp. (strain FB24): pgk (A0JWP8)
- Aspergillus flavus (strain ATCC 200026 / FGSC A1120 / IAM 13836 / NRRL 3357 / JCM 12722 / SRRC 167): pgk1 (A0A7G5KET3)
- Aspergillus nidulans (strain FGSC A4 / ATCC 38163 / CBS 112.46 / NRRL 194 / M139) (Emericella nidulans): pgkA (P11977)
- Aspergillus oryzae (strain ATCC 42149 / RIB 40) (Yellow koji mold): pgkA (P41756)
- Azoarcus olearius: pgk (A1K9F0)
- Azorhizobium caulinodans (strain ATCC 43989 / DSM 5975 / JCM 20966 / LMG 6465 / NBRC 14845 / NCIMB 13405 / ORS 571): pgk (A8IM75)
- Azotobacter vinelandii (strain DJ / ATCC BAA-1303): pgk (C1DKE9)
- Bacillus anthracis: pgk (Q81X75)
- Bacillus anthracis (strain A0248): pgk (C3P0A6)
- Bacillus anthracis (strain CDC 684 / NRRL 3495): pgk (C3LDI3)
- Bacillus cereus: P83075
- Bacillus cereus (strain 03BB102): pgk (C1EZA3)
- Bacillus cereus (strain AH187): pgk (B7HW55)
- Bacillus cereus (strain AH820): pgk (B7JFG6)
- Bacillus cereus (strain ATCC 10987 / NRS 248): pgk (P62409)
- Bacillus cereus (strain B4264): pgk (B7HED5)
- Bacillus cereus (strain G9842): pgk (B7IP23)
- Bacillus cereus (strain Q1): pgk (B9J4M7)
- Bacillus cereus (strain ZK / E33L): pgk (Q631L9)
- Bacillus cytotoxicus (strain DSM 22905 / CIP 110041 / 391-98 / NVH 391-98): pgk (A7GUS0)
- Bacillus licheniformis (strain ATCC 14580 / DSM 13 / JCM 2505 / CCUG 7422 / NBRC 12200 / NCIMB 9375 / NCTC 10341 / NRRL NRS-1264 / Gibson 46): pgk (Q65EM9)
- Bacillus mycoides (strain KBAB4) (Bacillus weihenstephanensis): pgk (A9VQ51)
- Bacillus pumilus (strain SAFR-032): pgk (A8FHJ3)
- Bacillus subtilis (strain 168): pgk (P40924)
- Bacillus thuringiensis (strain Al Hakam): pgk (A0RKS6)
- Bacillus thuringiensis subsp. konkukian (strain 97-27): pgk (Q6HBF0)
- Bacteroides thetaiotaomicron (strain ATCC 29148 / DSM 2079 / JCM 5827 / CCUG 10774 / NCTC 10582 / VPI-5482 / E50): pgk (Q8A753)
- Bartonella bacilliformis (strain ATCC 35685 / KC583 / Herrer 020/F12,63): pgk (A1UR75)
- Bartonella henselae (strain ATCC 49882 / DSM 28221 / CCUG 30454 / Houston 1) (Rochalimaea henselae): pgk (Q8L1Z8)
- Bartonella quintana (strain Toulouse) (Rochalimaea quintana): pgk (Q6FYN4)
- Bartonella tribocorum (strain DSM 28219 / CCUG 45778 / CIP 105476 / IBS 506): pgk (A9IYR6)
- Baumannia cicadellinicola subsp. Homalodisca coagulata: pgk (Q1LSJ6)
- Bdellovibrio bacteriovorus (strain ATCC 15356 / DSM 50701 / NCIMB 9529 / HD100): pgk (P62410)
- Beutenbergia cavernae (strain ATCC BAA-8 / DSM 12333 / CCUG 43141 / JCM 11478 / NBRC 16432 / NCIMB 13614 / HKI 0122): pgk (C5BV35)
- Bifidobacterium adolescentis (strain ATCC 15703 / DSM 20083 / NCTC 11814 / E194a): pgk (A1A1N3)
- Bifidobacterium longum (strain DJO10A): pgk (B3DRV9)
- Bifidobacterium longum (strain NCC 2705): pgk (Q8G6D6)
- Bifidobacterium longum subsp. infantis (strain ATCC 15697 / DSM 20088 / JCM 1222 / NCTC 11817 / S12): pgk (B7GQU7)
- Blochmanniella floridana: pgk (Q7VRG3)
- Blochmanniella pennsylvanica (strain BPEN): pgk (Q493F0)
- Bordetella bronchiseptica (strain ATCC BAA-588 / NCTC 13252 / RB50) (Alcaligenes bronchisepticus): pgk (Q7WMK9)
- Bordetella parapertussis (strain 12822 / ATCC BAA-587 / NCTC 13253): pgk (Q7WB43)
- Bordetella pertussis (strain Tohama I / ATCC BAA-589 / NCTC 13251): pgk (Q7VZB8)
- Borrelia duttonii (strain Ly): pgk (B5RKV5)
- Borrelia garinii subsp. bavariensis (strain ATCC BAA-2496 / DSM 23469 / PBi) (Borreliella bavariensis): pgk (Q662V8)
- Borrelia hermsii (strain HS1 / DAH): pgk (B2S1P1)
- Borrelia recurrentis (strain A1): pgk (B5RQN5)
- Borrelia turicatae (strain 91E135): pgk (A1QYK6)
- Borreliella afzelii (strain PKo) (Borrelia afzelii): pgk (Q0SPA9)
- Borreliella burgdorferi (strain ATCC 35210 / DSM 4680 / CIP 102532 / B31) (Borrelia burgdorferi): pgk (Q59181)
- Borreliella burgdorferi (strain ZS7) (Borrelia burgdorferi): pgk (B7J0Z2)
- Bos taurus (Bovine): PGK1 (Q3T0P6)
- Bradyrhizobium diazoefficiens (strain JCM 10833 / BCRC 13528 / IAM 13628 / NBRC 14792 / USDA 110): pgk (Q89U95)
- Brevibacillus brevis (strain 47 / JCM 6285 / NBRC 100599): pgk (C0Z6L6)
- Brucella abortus biovar 1 (strain 9-941): pgk (Q9L560)
- Brucella melitensis biotype 1 (strain ATCC 23456 / CCUG 17765 / NCTC 10094 / 16M): pgk (Q8YIY0)
- Brucella suis biovar 1 (strain 1330): pgk (Q8FYX8)
- Buchnera aphidicola subsp. Acyrthosiphon pisum (strain 5A): pgk (B8D9M8)
- Buchnera aphidicola subsp. Acyrthosiphon pisum (strain APS) (Acyrthosiphon pisum symbiotic bacterium): pgk (P57525)
- Buchnera aphidicola subsp. Acyrthosiphon pisum (strain Tuc7): pgk (B8D7Y0)
- Buchnera aphidicola subsp. Baizongia pistaciae (strain Bp): pgk (P59461)
- Buchnera aphidicola subsp. Schizaphis graminum (strain Sg): pgk (Q8K9B3)
- Caenorhabditis elegans: pgk-1 (P91427)
- Caldanaerobacter subterraneus subsp. tengcongensis (strain DSM 15242 / JCM 11007 / NBRC 100824 / MB4) (Thermoanaerobacter tengcongensis): pgk (Q8R965)
- Campylobacter concisus (strain 13826): pgk (A7ZEZ5)
- Campylobacter curvus (strain 525.92): pgk (A7GWT1)
- Campylobacter fetus subsp. fetus (strain 82-40): pgk (A0RQT4)
- Campylobacter hominis (strain ATCC BAA-381 / DSM 21671 / CCUG 45161 / LMG 19568 / NCTC 13146 / CH001A): pgk (A7I1G1)
- Campylobacter jejuni (strain RM1221): pgk (Q5HT15)
- Campylobacter jejuni subsp. doylei (strain ATCC BAA-1458 / RM4099 / 269.97): pgk (A7H5C5)
- Campylobacter jejuni subsp. jejuni serotype O:2 (strain ATCC 700819 / NCTC 11168): pgk (Q9PMQ5)
- Campylobacter jejuni subsp. jejuni serotype O:23/36 (strain 81-176): pgk (A1W116)
- Campylobacter jejuni subsp. jejuni serotype O:6 (strain 81116 / NCTC 11828): pgk (A8FN77)
- Campylobacter lari (strain RM2100 / D67 / ATCC BAA-1060): pgk (B9KFD9)
- Candida albicans (strain SC5314 / ATCC MYA-2876) (Yeast): PGK1 (P46273)
- Candida glabrata (strain ATCC 2001 / BCRC 20586 / JCM 3761 / NBRC 0622 / NRRL Y-65 / CBS 138) (Yeast) (Nakaseomyces glabratus): PGK1 (Q6FKY1)
- Candida maltosa (Yeast): PGK1 (P41757)
- Carboxydothermus hydrogenoformans (strain ATCC BAA-161 / DSM 6008 / Z-2901): pgk (Q3AFD1)
- Caulobacter sp. (strain K31): pgk (B0SUL9)
- Caulobacter vibrioides (strain ATCC 19089 / CIP 103742 / CB 15) (Caulobacter crescentus): pgk (Q9A3F5)
- Caulobacter vibrioides (strain NA1000 / CB15N) (Caulobacter crescentus): pgk (B8H4J9)
- Cellvibrio japonicus (strain Ueda107) (Pseudomonas fluorescens subsp. cellulosa): pgk (B3PGF6)
- Cereibacter sphaeroides (strain ATCC 17023 / DSM 158 / JCM 6121 / CCUG 31486 / LMG 2827 / NBRC 12203 / NCIMB 8253 / ATH 2.4.1.) (Rhodobacter sphaeroides): pgk (Q3J3I6)
- Cereibacter sphaeroides (strain ATCC 17025 / ATH 2.4.3) (Rhodobacter sphaeroides): pgk (A4WRI4)
- Cereibacter sphaeroides (strain ATCC 17029 / ATH 2.4.9) (Rhodobacter sphaeroides): pgk (A3PIU6)
- Cereibacter sphaeroides (strain KD131 / KCTC 12085) (Rhodobacter sphaeroides): pgk (B9KQT7)
- Chelativorans sp. (strain BNC1): pgk (Q11CR7)
- Chlamydia abortus (strain DSM 27085 / S26/3) (Chlamydophila abortus): pgk (Q5L748)
- Chlamydia caviae (strain ATCC VR-813 / DSM 19441 / 03DC25 / GPIC) (Chlamydophila caviae): pgk (Q824S8)
- Chlamydia felis (strain Fe/C-56) (Chlamydophila felis): pgk (Q252S3)
- Chlamydia muridarum (strain MoPn / Nigg): pgk (Q9PLN4)
- Chlamydia pneumoniae (Chlamydophila pneumoniae): pgk (Q9Z7M5)
- Chlamydia trachomatis serovar A (strain ATCC VR-571B / DSM 19440 / HAR-13): pgk (Q3KL01)
- Chlamydia trachomatis serovar D (strain ATCC VR-885 / DSM 19411 / UW-3/Cx): pgk (P0CD78)
- Chlamydia trachomatis serovar L2 (strain ATCC VR-902B / DSM 19102 / 434/Bu): pgk (B0B8R9)
- Chlamydia trachomatis serovar L2b (strain UCH-1/proctitis): pgk (B0BAE8)
- Chlamydomonas reinhardtii (Chlamydomonas smithii): P41758
- Chlorobaculum parvum (strain DSM 263 / NCIMB 8327) (Chlorobium vibrioforme subsp. thiosulfatophilum): pgk (B3QLX7)
- Chlorobaculum tepidum (strain ATCC 49652 / DSM 12025 / NBRC 103806 / TLS) (Chlorobium tepidum): pgk (Q8KAE1)
- Chlorobium chlorochromatii (strain CaD3): pgk (Q3ANU2)
- Chlorobium limicola (strain DSM 245 / NBRC 103803 / 6330): pgk (B3EIM1)
- Chlorobium luteolum (strain DSM 273 / BCRC 81028 / 2530) (Pelodictyon luteolum): pgk (Q3B116)
- Chlorobium phaeobacteroides (strain BS1): pgk (B3EQD1)
- Chlorobium phaeobacteroides (strain DSM 266 / SMG 266 / 2430): pgk (A1BJZ1)
- Chlorobium phaeovibrioides (strain DSM 265 / 1930) (Prosthecochloris vibrioformis (strain DSM 265)): pgk (A4SH15)
- Chloroflexus aggregans (strain MD-66 / DSM 9485): pgk (B8G4H3)
- Chloroflexus aurantiacus (strain ATCC 29364 / DSM 637 / Y-400-fl): pgk (B9LM50)
- Chloroflexus aurantiacus (strain ATCC 29366 / DSM 635 / J-10-fl): pgk (A9WKE4)
- Chloroherpeton thalassium (strain ATCC 35110 / GB-78): pgk (B3QWD9)
- Chromobacterium violaceum (strain ATCC 12472 / DSM 30191 / JCM 1249 / CCUG 213 / NBRC 12614 / NCIMB 9131 / NCTC 9757 / MK): pgk (Q7P1M4)
- Citrifermentans bemidjiense (strain ATCC BAA-1014 / DSM 16622 / JCM 12645 / Bem) (Geobacter bemidjiensis): pgk (B5EF40)
- Clavibacter michiganensis subsp. michiganensis (strain NCPPB 382): pgk (A5CRT6)
- Clavibacter sepedonicus (Clavibacter michiganensis subsp. sepedonicus): pgk (B0REJ2)
- Clonorchis sinensis (Chinese liver fluke): PGK (P50311)
- Clostridioides difficile (strain 630) (Peptoclostridium difficile): pgk (Q181T8)
- Clostridium acetobutylicum (strain ATCC 824 / DSM 792 / JCM 1419 / IAM 19013 / LMG 5710 / NBRC 13948 / NRRL B-527 / VKM B-1787 / 2291 / W): pgk (O52632)
- Clostridium beijerinckii (strain ATCC 51743 / NCIMB 8052) (Clostridium acetobutylicum): pgk (A6LR05)
- Clostridium botulinum (strain 657 / Type Ba4): pgk (C3KYR4)
- Clostridium botulinum (strain ATCC 19397 / Type A): pgk (A7FQN7)
- Clostridium botulinum (strain Alaska E43 / Type E3): pgk (B2UY23)
- Clostridium botulinum (strain Eklund 17B / Type B): pgk (B2TPX4)
- Clostridium botulinum (strain Hall / ATCC 3502 / NCTC 13319 / Type A): pgk (A5HYC0)
- Clostridium botulinum (strain Kyoto / Type A2): pgk (C1FQW3)
- Clostridium botulinum (strain Langeland / NCTC 10281 / Type F): pgk (A7G9Y0)
- Clostridium botulinum (strain Loch Maree / Type A3): pgk (B1KTJ5)
- Clostridium botulinum (strain Okra / Type B1): pgk (B1IDB6)
- Clostridium kluyveri (strain ATCC 8527 / DSM 555 / NBRC 12016 / NCIMB 10680 / K1): pgk (A5N2N8)
- Clostridium kluyveri (strain NBRC 12016): pgk (B9E6B4)
- Clostridium novyi (strain NT): pgk (A0PYP1)
- Clostridium pasteurianum: pgk (P81346)
- Clostridium perfringens (strain 13 / Type A): pgk (Q8XKU0)
- Clostridium perfringens (strain ATCC 13124 / DSM 756 / JCM 1290 / NCIMB 6125 / NCTC 8237 / Type A): pgk (Q0TQY7)
- Clostridium perfringens (strain SM101 / Type A): pgk (Q0STD5)
- Clostridium tetani (strain Massachusetts / E88): pgk (Q898R3)
- Colwellia psychrerythraea (strain 34H / ATCC BAA-681) (Vibrio psychroerythus): pgk (Q47XD4)
- Condylostoma magnum: PGK (O00940)
- Coprothermobacter proteolyticus (strain ATCC 35245 / DSM 5265 / OCM 4 / BT): pgk (B5Y8I0)
- Corynebacterium aurimucosum (strain ATCC 700975 / DSM 44827 / CIP 107346 / CN-1) (Corynebacterium nigricans): pgk (C3PG40)
- Corynebacterium diphtheriae (strain ATCC 700971 / NCTC 13129 / Biotype gravis): pgk (P62411)
- Corynebacterium efficiens (strain DSM 44549 / YS-314 / AJ 12310 / JCM 11189 / NBRC 100395): pgk (Q8FT66)
- Corynebacterium glutamicum (strain ATCC 13032 / DSM 20300 / JCM 1318 / BCRC 11384 / CCUG 27702 / LMG 3730 / NBRC 12168 / NCIMB 10025 / NRRL B-2784 / 534): pgk (Q01655)
- Corynebacterium glutamicum (strain R): pgk (A4QEG1)
- Corynebacterium jeikeium (strain K411): pgk (Q4JVJ3)
- Corynebacterium kroppenstedtii (strain DSM 44385 / JCM 11950 / CIP 105744 / CCUG 35717): pgk (C4LIR6)
- Corynebacterium urealyticum (strain ATCC 43042 / DSM 7109): pgk (B1VDQ4)
- Coxiella burnetii (strain RSA 493 / Nine Mile phase I): pgk (Q83AU6)
- Cricetulus griseus (Chinese hamster) (Cricetulus barabensis griseus): PGK1 (P50310)
- Crithidia fasciculata: PGKA (P25055), PGKB (P08966), PGKC (P08967)
- Cronobacter sakazakii (strain ATCC BAA-894) (Enterobacter sakazakii): pgk (A7MJQ4)
- Cupriavidus necator (strain ATCC 17699 / DSM 428 / KCTC 22496 / NCIMB 10442 / H16 / Stanier 337) (Ralstonia eutropha): cbbKC (P50319), cbbKP (P50320)
- Cutibacterium acnes (strain DSM 16379 / KPA171202) (Propionibacterium acnes): pgk (Q6A9J3)
- Cyanothece sp. (strain PCC 7425 / ATCC 29141): pgk (B8HXQ5)
- Debaryomyces hansenii (strain ATCC 36239 / CBS 767 / BCRC 21394 / JCM 1990 / NBRC 0083 / IGC 2968) (Yeast) (Torulaspora hansenii): PGK1 (Q6BLA0)
- Dechloromonas aromatica (strain RCB): pgk (Q47A08)
- Deinococcus deserti (strain DSM 17065 / CIP 109153 / LMG 22923 / VCD115): pgk (C1CV29)
- Deinococcus geothermalis (strain DSM 11300 / CIP 105573 / AG-3a): pgk (Q1IZA3)
- Deinococcus radiodurans (strain ATCC 13939 / DSM 20539 / JCM 16871 / CCUG 27074 / LMG 4051 / NBRC 15346 / NCIMB 9279 / VKM B-1422 / R1): pgk (Q9RUP2)
- Desulfatibacillum aliphaticivorans: pgk (B8FJP4)
- Desulforapulum autotrophicum (strain ATCC 43914 / DSM 3382 / VKM B-1955 / HRM2) (Desulfobacterium autotrophicum): pgk (C0Q9Z7)
- Desulforudis audaxviator (strain MP104C): pgk (B1I0X7)
- Desulfosudis oleivorans (strain DSM 6200 / JCM 39069 / Hxd3) (Desulfococcus oleovorans): pgk (A8ZUS4)
- Desulfotalea psychrophila (strain LSv54 / DSM 12343): pgk (Q6AS45)
- Desulfovibrio desulfuricans (strain ATCC 27774 / DSM 6949 / MB): pgk (B8J4D3)
- Dictyoglomus thermophilum (strain ATCC 35947 / DSM 3960 / H-6-12): pgk (B5YE95)
- Dictyoglomus turgidum (strain DSM 6724 / Z-1310): pgk (B8E2D3)
- Dictyostelium discoideum (Social amoeba): pgkA (Q9GPM4)
- Dinoroseobacter shibae (strain DSM 16493 / NCIMB 14021 / DFL 12): pgk (A8LQM4)
- Drosophila melanogaster (Fruit fly): Pgk (Q01604)
- Ectopseudomonas mendocina (strain ymp) (Pseudomonas mendocina): pgk (A4XPG4)
- Elusimicrobium minutum (strain Pei191): pgk (B2KC44)
- Enterobacter sp. (strain 638): pgk (A4WE71)
- Enterococcus faecalis (strain ATCC 700802 / V583): pgk (Q833I9)
- Equus caballus (Horse): PGK1 (P00559), PGK2 (Q8MIF7)
- Eremothecium gossypii (strain ATCC 10895 / CBS 109.51 / FGSC 9923 / NRRL Y-1056) (Yeast) (Ashbya gossypii): PGK1 (Q757Q0)
- Erwinia tasmaniensis (strain DSM 17950 / CFBP 7177 / CIP 109463 / NCPPB 4357 / Et1/99): pgk (B2VF23)
- Escherichia coli (strain ATCC 8739 / DSM 1576 / NBRC 3972 / NCIMB 8545 / WDCM 00012 / Crooks): pgk (B1IT77)
- Escherichia coli (strain K12): pgk (P0A799)
- Escherichia coli O139:H28 (strain E24377A / ETEC): pgk (A7ZR34)
- Escherichia coli O157:H7: pgk (Q8XD03)
- Escherichia coli O1:K1 / APEC: pgk (A1AFB0)
- Escherichia coli O6:H1 (strain CFT073 / ATCC 700928 / UPEC): pgk (P0A7A0)
- Escherichia coli O6:K15:H31 (strain 536 / UPEC): pgk (Q0TDT0)
- Escherichia coli O9:H4 (strain HS): pgk (A8A466)
- Euplotes crassus: PGK (O02608)
- Exiguobacterium artemiae (strain DSM 17290 / CCUG 55495 / CIP 109462 / JCM 13490 / 255-15) (Exiguobacterium sibiricum): pgk (B1YLE1)
- Exiguobacterium sp. (strain ATCC BAA-1283 / AT1b): pgk (C4L5H7)
- Fervidobacterium nodosum (strain ATCC 35602 / DSM 5306 / Rt17-B1): pgk (A7HL11)
- Finegoldia magna (strain ATCC 29328 / DSM 20472 / WAL 2508) (Peptostreptococcus magnus): pgk (B0S1H0)
- Francisella philomiragia subsp. philomiragia (strain ATCC 25017 / CCUG 19701 / FSC 153 / O#319-036): pgk (B0TY21)
- Francisella tularensis subsp. holarctica (strain FTNF002-00 / FTA): pgk (A7NCI3)
- Francisella tularensis subsp. holarctica (strain LVS): pgk (Q2A369)
- Francisella tularensis subsp. holarctica (strain OSU18): pgk (Q0BLP2)
- Francisella tularensis subsp. mediasiatica (strain FSC147): pgk (B2SFU7)
- Francisella tularensis subsp. novicida (strain ATCC 15482 / CCUG 33449 / U112): pgk (A0Q7J1)
- Francisella tularensis subsp. tularensis (strain FSC 198): pgk (Q14GM9)
- Francisella tularensis subsp. tularensis (strain SCHU S4 / Schu 4): pgk (Q5NF76)
- Francisella tularensis subsp. tularensis (strain WY96-3418): pgk (A4IWY7)
- Frankia alni (strain DSM 45986 / CECT 9034 / ACN14a): pgk (Q0RH06)
- Frankia casuarinae (strain DSM 45818 / CECT 9043 / HFP020203 / CcI3): pgk (Q2JCH8)
- Funneliformis mosseae (Endomycorrhizal fungus) (Glomus mosseae): PGK (O74233)
- Fusobacterium nucleatum subsp. nucleatum (strain ATCC 25586 / DSM 15643 / BCRC 10681 / CIP 101130 / JCM 8532 / KCTC 2640 / LMG 13131 / VPI 4355): pgk (Q8RFN7)
- Gallus gallus (Chicken): PGK (P51903)
- Geobacillus kaustophilus (strain HTA426): pgk (Q5KVE4)
- Geobacillus sp. (strain WCH70): pgk (C5D7M4)
- Geobacillus stearothermophilus (Bacillus stearothermophilus): pgk (P18912)
- Geobacter metallireducens (strain ATCC 53774 / DSM 7210 / GS-15): pgk (Q39U98)
- Geobacter sp. (strain M21): pgk (C6E770)
- Geotalea daltonii (strain DSM 22248 / JCM 15807 / FRC-32) (Geobacter daltonii): pgk (B9M2C3)
- Geotalea uraniireducens (strain Rf4) (Geobacter uraniireducens): pgk (A5G382)
- Gillisella ampelina (strain ATCC BAA-846 / DSM 112012 / S4) (Agrobacterium vitis): pgk (B9JS00)
- Glaucoma chattoni (Ciliate): PGK (O00852)
- Gloeobacter violaceus (strain ATCC 29082 / PCC 7421): pgk (Q7NI70)
- Gloeothece citriformis (strain PCC 7424) (Cyanothece sp. (strain PCC 7424)): pgk (B7K9Q5)
- Gluconobacter oxydans (strain 621H) (Gluconobacter suboxydans): pgk (Q5FTL1)
- Granulibacter bethesdensis (strain ATCC BAA-1260 / CGDNIH1): pgk (Q0BVE2)
- Haemophilus ducreyi (strain 35000HP / ATCC 700724): pgk (Q7VMV0)
- Haemophilus influenzae (strain 86-028NP): pgk (Q4QN23)
- Haemophilus influenzae (strain ATCC 51907 / DSM 11121 / KW20 / Rd): pgk (P43726)
- Haemophilus influenzae (strain PittEE): pgk (A5U9X0)
- Haemophilus influenzae (strain PittGG): pgk (A5UH30)
- Hahella chejuensis (strain KCTC 2396): pgk (Q2SLS9)
- Halalkalibacterium halodurans (strain ATCC BAA-125 / DSM 18197 / FERM 7344 / JCM 9153 / C-125) (Bacillus halodurans): pgk (Q9K714)
- Haloarcula marismortui (strain ATCC 43049 / DSM 3752 / JCM 8966 / VKM B-1809) (Halobacterium marismortui): pgk (Q5UZX1)
- Haloarcula vallismortis (Halobacterium vallismortis): pgk (P50315)
- Halobacterium salinarum (strain ATCC 29341 / DSM 671 / R1): pgk (B0R548)
- Halobacterium salinarum (strain ATCC 700922 / JCM 11081 / NRC-1) (Halobacterium halobium): pgk (Q9HQD1)
- Halorhodospira halophila (strain DSM 244 / SL1) (Ectothiorhodospira halophila (strain DSM 244 / SL1)): pgk (A1WVV5)
- Halorubrum lacusprofundi (strain ATCC 49239 / DSM 5036 / JCM 8891 / ACAM 34): pgk (B9LSK0)
- Helicobacter hepaticus (strain ATCC 51449 / 3B1): pgk (Q7VJB6)
- Helicobacter pylori (strain ATCC 700392 / 26695) (Campylobacter pylori): pgk (P56154)
- Helicobacter pylori (strain J99 / ATCC 700824) (Campylobacter pylori J99): pgk (Q9ZJP1)
- Herminiimonas arsenicoxydans: pgk (A4G895)
- Herpetosiphon aurantiacus (strain ATCC 23779 / DSM 785 / 114-95): pgk (A9B312)
- Histophilus somni (strain 2336) (Haemophilus somnus): pgk (B0UV33)
- Homo sapiens (Human): PGK1 (P00558), PGK2 (P07205)
- Hydrogenobaculum sp. (strain Y04AAS1): pgk (B4U8G5)
- Jannaschia sp. (strain CCS1): pgk (Q28RQ1)
- Janthinobacterium sp. (strain Marseille) (Minibacterium massiliensis): pgk (A6T1Z0)
- Kineococcus radiotolerans (strain ATCC BAA-149 / DSM 14245 / SRS30216): pgk (A6WC55)
- Klebsiella variicola (strain 342) (Klebsiella pneumoniae): pgk (B5XUB8)
- Kluyveromyces lactis (strain ATCC 8585 / CBS 2359 / DSM 70799 / NBRC 1267 / NRRL Y-1140 / WM37) (Yeast) (Candida sphaerica): PGK (P14828)
- Komagataella pastoris (Yeast) (Pichia pastoris): PGK1 (Q7ZA46)
- Koribacter versatilis (strain Ellin345): pgk (Q1INK7)
- Lacticaseibacillus casei (strain BL23) (Lactobacillus casei): pgk (B3WCW5)
- Lacticaseibacillus paracasei (strain ATCC 334 / BCRC 17002 / CCUG 31169 / CIP 107868 / KCTC 3260 / NRRL B-441) (Lactobacillus paracasei): pgk (Q03AK6)
- Lactiplantibacillus plantarum (strain ATCC BAA-793 / NCIMB 8826 / WCFS1) (Lactobacillus plantarum): pgk (Q88YH5)
- Lactobacillus acidophilus (strain ATCC 700396 / NCK56 / N2 / NCFM): pgk (Q5FL50)
- Lactobacillus delbrueckii subsp. bulgaricus: pgk (O32756)
- Lactobacillus delbrueckii subsp. bulgaricus (strain ATCC 11842 / DSM 20081 / BCRC 10696 / JCM 1002 / NBRC 13953 / NCIMB 11778 / NCTC 12712 / WDCM 00102 / Lb 14): pgk (Q1GB26)
- Lactobacillus delbrueckii subsp. bulgaricus (strain ATCC BAA-365 / Lb-18): pgk (Q04BH1)
- Lactobacillus delbrueckii subsp. lactis: pgk (Q8GIZ5)
- Lactobacillus gasseri (strain ATCC 33323 / DSM 20243 / BCRC 14619 / CIP 102991 / JCM 1131 / KCTC 3163 / NCIMB 11718 / NCTC 13722 / AM63): pgk (Q042F2)
- Lactobacillus helveticus (strain DPC 4571): pgk (A8YUE3)
- Lactobacillus johnsonii (strain CNCM I-12250 / La1 / NCC 533): pgk (P62413)
- Lactococcus lactis subsp. cremoris (strain MG1363): pgk (A2RHX1)
- Lactococcus lactis subsp. cremoris (strain SK11): pgk (Q032K6)
- Lactococcus lactis subsp. lactis (strain IL1403) (Streptococcus lactis): pgk (Q9CIW1)
- Laribacter hongkongensis (strain HLHK9): pgk (C1D9S8)
- Latilactobacillus sakei subsp. sakei (strain 23K) (Lactobacillus sakei subsp. sakei): pgk (Q38Y20)
- Legionella pneumophila (strain Corby): pgk (A5I9V7)
- Legionella pneumophila (strain Lens): pgk (Q5X084)
- Legionella pneumophila (strain Paris): pgk (Q5X8U1)
- Legionella pneumophila subsp. pneumophila (strain Philadelphia 1 / ATCC 33152 / DSM 7513): pgk (Q5ZZ74)
- Leifsonia xyli subsp. xyli (strain CTCB07): pgk (Q6AF44)
- Leishmania major: PGKB (Q27683), PGKC (P50312)
- Leishmania mexicana: PGKB (Q27684), PGKC (Q27685)
- Leptospira biflexa serovar Patoc (strain Patoc 1 / ATCC 23582 / Paris): pgk (B0SSU3)
- Leptospira biflexa serovar Patoc (strain Patoc 1 / Ames): pgk (B0SB21)
- Leptospira borgpetersenii serovar Hardjo-bovis (strain JB197): pgk (Q04TE9)
- Leptospira borgpetersenii serovar Hardjo-bovis (strain L550): pgk (Q052H7)
- Leptospira interrogans serogroup Icterohaemorrhagiae serovar Lai (strain 56601): pgk (Q8F5H8)
- Leptospira interrogans serogroup Icterohaemorrhagiae serovar copenhageni (strain Fiocruz L1-130): pgk (P62414)
- Leptothrix cholodnii (strain ATCC 51168 / LMG 8142 / SP-6) (Leptothrix discophora (strain SP-6)): pgk (B1XWA3)
- Leuconostoc citreum (strain KM20): pgk (B1MW69)
- Leuconostoc mesenteroides subsp. mesenteroides (strain ATCC 8293 / DSM 20343 / BCRC 11652 / CCM 1803 / JCM 6124 / NCDO 523 / NBRC 100496 / NCIMB 8023 / NCTC 12954 / NRRL B-1118 / 37Y): pgk (Q03UX8)
- Levilactobacillus brevis (strain ATCC 367 / BCRC 12310 / CIP 105137 / JCM 1170 / LMG 11437 / NCIMB 947 / NCTC 947) (Lactobacillus brevis): pgk (Q03SL7)
- Ligilactobacillus salivarius (strain UCC118) (Lactobacillus salivarius): pgk (Q1WTB5)
- Limosilactobacillus fermentum (strain NBRC 3956 / LMG 18251) (Lactobacillus fermentum): pgk (B2GAL8)
- Limosilactobacillus reuteri subsp. reuteri (strain JCM 1112) (Lactobacillus reuteri): pgk (B2G616)
- Listeria innocua serovar 6a (strain ATCC BAA-680 / CLIP 11262): pgk (Q928I0)
- Listeria monocytogenes serotype 4a (strain HCC23): pgk (B8DD98)
- Listeria monocytogenes serotype 4b (strain CLIP80459): pgk (C1KY97)
- Listeria monocytogenes serotype 4b (strain F2365): pgk (Q71WW8)
- Listeria monocytogenes serovar 1/2a (strain ATCC BAA-679 / EGD-e): pgk (Q8Y4I2)
- Listeria welshimeri serovar 6b (strain ATCC 35897 / DSM 20650 / CCUG 15529 / CIP 8149 / NCTC 11857 / SLCC 5334 / V8): pgk (A0ALE2)
- Macaca fascicularis (Crab-eating macaque) (Cynomolgus monkey): PGK1 (Q60HD8), PGK2 (Q4R3K4)
- Macrococcoides caseolyticum (strain JCSC5402) (Macrococcus caseolyticus): pgk (B9EAG8)
- Malacoplasma penetrans (strain HF-2) (Mycoplasma penetrans): pgk (Q8EUV2)
- Mannheimia succiniciproducens (strain KCTC 0769BP / MBEL55E): pgk (Q65W08)
- Maricaulis maris (strain MCS10) (Caulobacter maris): pgk (Q0ALG1)
- Maridesulfovibrio salexigens (strain ATCC 14822 / DSM 2638 / NCIMB 8403 / VKM B-1763) (Desulfovibrio salexigens): pgk (C6BUI7)
- Marinobacter nauticus (strain ATCC 700491 / DSM 11845 / VT8) (Marinobacter aquaeolei): pgk (A1U543)
- Marinomonas sp. (strain MWYL1): pgk (A6W3D3)
- Mesomycoplasma hyopneumoniae (strain 232) (Mycoplasma hyopneumoniae): pgk (Q7WZ28)
- Mesorhizobium japonicum (strain LMG 29417 / CECT 9101 / MAFF 303099) (Mesorhizobium loti (strain MAFF 303099)): pgk (Q98FJ1)
- Metallosphaera sedula (strain ATCC 51363 / DSM 5348 / JCM 9185 / NBRC 15509 / TH2): pgk (A4YHA6)

This is EC 2.7.2.3, phosphoglycerate kinase.
Class: Transferases (EC 2.-.-.-) > Transferring phosphorus-containing groups (EC 2.7.-.-) > Phosphotransferases with a carboxy group as acceptor (EC 2.7.2.-) (part 1 of 2)
